Category: Alpha catenins
Organism: Homo sapiens
Source: HGNC, mainclass

Members (3):
- CTNNA1, CTNNA2, CTNNA3